Tal1 (MGI:MGI:98480)
GO-CAM causal activity model. Organism: Mus musculus.

Annotated activities:
- Tal1 has DNA-binding transcription factor activity, RNA polymerase II-specific; input Tal1; occurs in primitive red blood cell [PMID 18550854]
- Tal1 has E-box binding; input Klf1; occurs in erythroid lineage cell [PMID 18550854]
- Tal1 has RNA polymerase II cis-regulatory region sequence-specific DNA binding [PMID 23980096]
- Tal1 has RNA polymerase II cis-regulatory region sequence-specific DNA binding; input Tal1 [PMID 17962413]
- Tal1 has RNA polymerase II cis-regulatory region sequence-specific DNA binding; input Gata2 [PMID 17962413]
- Tal1 has RNA polymerase II cis-regulatory region sequence-specific DNA binding; input Fli1 [PMID 17962413]
- Tal1 has chromatin binding; input Hbb-b1 [PMID 19011221]
- Tal1 has chromatin binding; input Runx1; occurs in yolk sac [PMID 18184866]
- Tal1 has chromatin binding [PMID 16763211]
- Tal1 has chromatin binding; input Slc4a1 [PMID 19011221]
- Tal1 has chromatin binding; input Gypa [PMID 18550854]
- Tal1 has chromatin binding; input Runx3; occurs in yolk sac [PMID 18184866]
- Tal1 has chromatin binding; input Runx3; occurs in liver [PMID 18184866]
- Tal1 has chromatin binding; input Klf1 [PMID 18550854, PMID 19011221]
- Tal1 has chromatin binding; input Runx1; occurs in liver [PMID 18184866]
- Tal1 has chromatin binding; input Ahsp [PMID 19011221]
- Tal1 acts causally upstream of or within hematopoietic stem cell differentiation (occurs in liver; results in acquisition of features of hematopoietic stem cell) [PMID 15677556]
- Tal1 acts causally upstream of or within hematopoietic stem cell differentiation (results in acquisition of features of short term hematopoietic stem cell) [PMID 14726374]
- Tal1 acts causally upstream of or within neuron differentiation (occurs in spinal cord; results in acquisition of features of spinal cord interneuron) [PMID 16292311]
- Tal1 acts causally upstream of or within erythrocyte maturation (occurs in spleen; results in maturation of erythrocyte) [PMID 18550854]
- Tal1 acts causally upstream of or within regulation of stem cell population maintenance [PMID 19850742]
- Tal1 acts causally upstream of or within definitive hemopoiesis [PMID 8861941]
- Tal1 acts causally upstream of or within platelet formation (occurs in blood) [PMID 16763211]
- Tal1 acts causally upstream of or within spinal cord association neuron differentiation [PMID 19323994]
- Tal1 acts causally upstream of or within angiogenesis [PMID 9472016]
- Tal1 acts causally upstream of or within megakaryocyte differentiation (occurs in spleen) [PMID 12552125]
- Tal1 acts causally upstream of or within positive regulation of transcription by RNA polymerase II [PMID 18184866]
- Tal1 acts causally upstream of or within cell fate commitment [PMID 12569129]
- Tal1 acts causally upstream of or within astrocyte fate commitment (occurs in spinal cord; results in commitment to astrocyte) [PMID 16292311]
- Tal1 acts causally upstream of or within erythrocyte maturation (results in maturation of erythrocyte) [PMID 18550854]
- Tal1 acts causally upstream of or within myeloid cell differentiation (results in acquisition of features of erythroblast) [PMID 12552125]
- Tal1 acts causally upstream of or within definitive hemopoiesis (occurs in liver) [PMID 18550854]
- Tal1 acts causally upstream of or within regulation of mast cell differentiation (occurs in peritoneal cavity) [PMID 17644741]
- Tal1 acts causally upstream of or within erythrocyte differentiation [PMID 11731461]
- Tal1 acts causally upstream of or within erythrocyte maturation (occurs in blood; results in maturation of erythrocyte) [PMID 18550854]
- Tal1 acts causally upstream of or within hemangioblast cell differentiation (results in acquisition of features of hemangioblast) [PMID 15677567]
- Tal1 acts causally upstream of or within negative regulation of transcription by RNA polymerase II [PMID 16007160]
- Tal1 acts causally upstream of or within myeloid cell differentiation (results in acquisition of features of myeloid cell) [PMID 14726394]
- Tal1 acts causally upstream of or within regulation of myeloid cell differentiation (occurs in blood) [PMID 16763211]
- Tal1 acts causally upstream of or within hemopoiesis [PMID 12485991]
- Tal1 acts causally upstream of or within erythrocyte differentiation (results in acquisition of features of erythrocyte) [PMID 15314159]
- Tal1 acts causally upstream of or within generation of neurons [PMID 16623824]
- Tal1 acts causally upstream of or within embryonic hemopoiesis [PMID 7830794]
- Tal1 acts causally upstream of or within positive regulation of transcription by RNA polymerase II (input Aldh1a2) [PMID 9819382]
- Tal1 acts causally upstream of or within regulation of cell population proliferation [PMID 20194619]
- Tal1 acts causally upstream of or within megakaryocyte development [PMID 16763211]
- Tal1 acts causally upstream of or within locomotory behavior [PMID 16623824]
- Tal1 has protein binding; input Lmo4 [PMID 19323994]
- Tal1 has protein binding; input Ncapg2 [PMID 14729962]
- Tal1 has protein binding; input Lmo2 [PMID 19323994]
- Tal1 has protein binding; input Tcf3 [PMID 11439353]
- Tal1 has protein binding [PMID 19323994]
- Tal1 has protein binding; input Trim27 [PMID 16007160]
- Tal1 has protein binding; input Cbfa2t2 [PMID 19799863]
- Tal1 has protein binding; input Tcf4 [PMID 20231428]
- Tal1 has protein binding; input Cbfa2t3 [PMID 19799863]
- Tal1 has protein binding; input Sbno2 [PMID 23980096]
- Tal1 has transcription cis-regulatory region binding [PMID 9111058]
Other statements:
- Tal1 (located in nucleus) [PMID 19011221]
- Tal1 (part of transcription regulator complex (part of interneuron)) [PMID 19323994]
- Tal1 (part of transcription regulator complex) [PMID 15314159]